Reaction: H2O + Ethyl butanoate <-> Ethanol + Butanoate (SABIO-RK)
MetaNetX Reaction: MNXR129829

Lactobacillus casei: carboxylesterase (EC 3.1.1.1), Q8KT44. Source: Intracellular esterase from Lactobacillus casei LILA: nucleotide sequencing, purification, and characterization (PMID 12741535).
  - Ethyl butanoate + H2O => Butanoate + Ethanol; recombinant; pH 5.5, 25 °C; concentration(unknown compound) 0.00017 to 0.0022 mg/ml, concentration(Ethyl butanoate) 0.001 to 0.3 M, Km(Ethyl butanoate) 0.0068 M, Vmax/Km(Ethyl butanoate) 0.03667 l g^-1 s^-1, Vmax 0.00025 mol s^-1 g^-1
Lactobacillus helveticus: arylesterase (EC 3.1.1.2), estA (Q9LAH7). Source: Nucleotide sequencing, purification, and biochemical properties of an arylesterase from Lactobacillus casei LILA (PMID 12939078).
  - Ethyl butanoate + H2O => Butanoate + Ethanol; recombinant; pH 7.5, 30 °C; Vmax 9e-05 mol s^-1 g^-1, concentration(unknown compound) 6.4e-05 to 0.003 mg/ml, Vmax/Km(Ethyl butanoate) 0.001533 l g^-1 s^-1, concentration(Ethyl butanoate) 0.001 to 0.3 M, Km(Ethyl butanoate) 0.059 M
Lactococcus lactis subsp. cremoris: carboxylesterase (EC 3.1.1.1), estA (A2RMI9). Source: Intracellular esterase from Lactobacillus casei LILA: nucleotide sequencing, purification, and characterization (PMID 12741535).
  - H2O + Ethyl butanoate => Ethanol + Butanoate; recombinant; pH 7.5, 30 °C; concentration(unknown compound) 0.00017 to 0.0022 mg/ml, Km(Ethyl butanoate) 0.062 M, Vmax/Km(Ethyl butanoate) 0.006167 l g^-1 s^-1, Vmax 0.0003833 mol s^-1 g^-1, concentration(Ethyl butanoate) 0.001 to 0.3 M
Pseudomonas fluorescens: arylesterase (EC 3.1.1.2), estF (P22862). Source: Molecular basis of perhydrolase activity in serine hydrolases (PMID 15803517).
  - H2O + Ethyl butanoate => Ethanol + Butanoate
  - Ethyl butanoate + H2O => Butanoate + Ethanol